plasmanylethanolamine,ferrocytochrome b5:oxygen oxidoreductase (plasmenylethanolamine-forming)
KEGG reaction R04571

Equation:
1-Alkyl-2-acylglycerophosphoethanolamine + 2 Ferrocytochrome b5 + Oxygen + 2 H+ <=> O-1-Alk-1-enyl-2-acyl-sn-glycero-3-phosphoethanolamine + 2 Ferricytochrome b5 + 2 H2O

Compounds:
* H2O (C00001, H2O)
* Oxygen (C00007, O2)
* H+ (C00080, H)
* Ferricytochrome b5 (C00996)
* Ferrocytochrome b5 (C00999)
* 1-Alkyl-2-acylglycerophosphoethanolamine (C04475, C6H12NO7PR2)
* O-1-Alk-1-enyl-2-acyl-sn-glycero-3-phosphoethanolamine (C04756, C8H14NO7PR2)

Pathways:
* Ether lipid metabolism (map00565)
* Metabolic pathways (map01100)

Enzymes:
* 1.14.99.20 phylloquinone monooxygenase (2,3-epoxidizing) (EC 1.14.19.77)

Orthologs:
* plasmanylethanolamine desaturase (TMEM189, K20656): human PEDS1, PEDS1-UBE2V1

Cross-references:
* RHEA: 22959
